MNXR94733: 24,25-Dihydroxyvitamin D2 transport from cytoplasm

Reaction: (24R)-24,25-Dihydroxyvitamin D2/(24R)-24,25-dihydroxyergocalciferol (MNXM30723) [side 1] = (24R)-24,25-Dihydroxyvitamin D2/(24R)-24,25-dihydroxyergocalciferol (MNXM30723) [side 2]
Mass and charge balanced. Transport between compartments.
Compounds:
- (24R)-24,25-Dihydroxyvitamin D2/(24R)-24,25-dihydroxyergocalciferol (MNXM30723; chebi:231225), C28H44O3, charge 0, SMILES C=C1CC[C@H](O)C/C1=C/C=C1\CCC[C@]2(C)[C@@H]([C@H](C)/C=C/[C@@](C)(O)C(C)(C)O)CC[C@@H]12

The same reaction in each source database:
- BiGG 24_25DHVITD2t (24,25-Dihydroxyvitamin D2 transport from cytoplasm): 24R,25-Dihyoxyvitamin D2 [extracellular] = 24R,25-Dihyoxyvitamin D2 [cytosol]
- BiGG 24_25DHVITD2tm (24,25-Dihydroxyvitamin D2 transport from mitochondria): 24R,25-Dihyoxyvitamin D2 [cytosol] = 24R,25-Dihyoxyvitamin D2 [mitochondrion]
- BiGG EX_2425dhvitd2_e (24R,25-Dihyoxyvitamin D2 exchange): 24R,25-Dihyoxyvitamin D2 [model boundary] = 24R,25-Dihyoxyvitamin D2 [extracellular]
- VMH 24_25DHVITD2t: 24R,25-Dihyoxyvitamin D2 [cytosol] => 24R,25-Dihyoxyvitamin D2 [extracellular]
- VMH 24_25DHVITD2tm: 24R,25-Dihyoxyvitamin D2 [mitochondrion] => 24R,25-Dihyoxyvitamin D2 [cytosol]
